4-pentenoic acid
Rattus norvegicus, Comparative Toxicogenomics Database, MeSH C009785

4-pentenoic acid results in increased expression of mRNA:
- Cyp4a1, Hprt1, Jun (PMID 12883083)

4-pentenoic acid results in decreased expression of mRNA:
- Rgn (PMID 12883083)
